Reaction: (2E)-geranyl diphosphate + H2O = H(+) + (2E)-geranyl phosphate + phosphate
Mass and charge balanced.
Compounds:
- (2E)-geranyl diphosphate (MNXM100; chebi:58057), C10H17O7P2, charge -3, SMILES CC(C)=CCC/C(C)=C/COP(=O)([O-])OP(=O)([O-])[O-]
- H2O (WATER; mnx:WATER), H2O, charge 0, SMILES [H]O[H]
- H(+) (MNXM1; mnx:PROTON), H, charge 1, SMILES [H+]
- (2E)-geranyl phosphate (MNXM731876; chebi:88107), C10H17O4P, charge -2, SMILES CC(C)=CCC/C(C)=C/COP(=O)([O-])[O-]
- phosphate (MNXM9; chebi:43474), HO4P, charge -2, SMILES [H]OP(=O)([O-])[O-]

The same reaction in each source database:
- KEGG: Geranyl diphosphate + H2O <=> Geranyl phosphate + Orthophosphate
- MetaCyc: geranyl diphosphate + H2O => geranyl monophosphate + phosphate + H+
- Rhea: (2E)-geranyl diphosphate + H2O = (2E)-geranyl phosphate + phosphate + H(+)
- ModelSEED: H2O + Geranyldiphosphate = Phosphate + 2 H+ + (E)-geranyl phosphate

Names: geranyl-diphosphate phosphohydrolase; geranyl diphosphate phosphohydrolase; prenyl-diphosphate phosphatase
EC numbers: 3.6.1.68 (geranyl diphosphate phosphohydrolase); 3.6.1.76 (prenyl-diphosphate phosphatase)
Source identifiers: KEGG R11551, MetaCyc RXN-17104, Rhea 47944, ModelSEED rxn47042
MetaNetX MNXR114844
